Pathway: XMP biosynthesis via salvage pathway
Organism: Streptococcus thermophilus

Class: Purine metabolism

Sub-pathway: XMP from xanthine
Step 1 of 1: Xanthine phosphoribosyltransferase, gene xpt, UniProt Q9AGS1, EC 2.4.2.22
  XMP + diphosphate = xanthine + 5-phospho-alpha-D-ribose 1-diphosphate [RHEA:10800]
  Location: Cytoplasm
  Evidence for the pathway: by sequence model
